EIF3J (Homo sapiens): relations recorded in PhosphoSitePlus

EIF3J has its phosphorylation controlled by CSNK2A1 [PMID 18669648, 19651622, 19690332, 20068231, 20071362, 21406692 and 16 more].